Receptor: GABRA5
Organism: Homo sapiens
Protein name: Gamma-aminobutyric acid receptor subunit alpha-5

Ligands in cell-cell communication lists:
1. Allopregnanolone: listed by MEBOCOST, MetaLinksDB; metabolite receptor; metabolite inhibition
2. Tetrahydrodeoxycorticosterone: listed by MEBOCOST, MetaLinksDB; metabolite receptor; metabolite inhibition
3. gamma-Aminobutyric acid: listed by MEBOCOST, MetaLinksDB; metabolite receptor; metabolite activation; score 981
4. Ethanol: listed by MetaLinksDB; metabolite inhibition; score 922
5. GABA (made or released through GAD1+GAD2+SLC32A1): listed by NeuronChatDB; Neurotransmitter
6. NPTN (Neuroplastin): listed by NicheNet v1; predicted
7. Potassium: listed by MetaLinksDB; metabolite inhibition; score 900
8. Zinc: listed by MEBOCOST; metabolite receptor